# ALDH8A1, aldehyde dehydrogenase 8 family, member A1 (Homo sapiens)

Lipid-related gene in the LIPID MAPS Proteome Database (LMP001544). Gene ID 64577. UniProt Q9H2A2.

Synonyms: ALDH12; DJ352A20.2
Map Location: 6q23.2
EC Number: 1.2.1.-
Summary: This protein belongs to the aldehyde dehydrogenases family of proteins. It plays a role in a pathway of 9-cis-retinoic acid biosynthesis in vivo. This enzyme converts 9-cis-retinal into the retinoid X receptor ligand 9-cis-retinoic acid, and has approximately 40-fold higher activity with 9-cis-retinal than with all-trans-retinal. Therefore, it is the first known aldehyde dehydrogenase to show a preference for 9-cis-retinal relative to all-trans-retinal. Three transcript variants encoding distinct protein isoforms have been identified for this gene. [provided by RefSeq, Jul 2010]
Biophysicochemical Properties: Kinetic parameters: KM=17.5 uM for benzaldehyde ; KM=3.15 uM for 9-cis-retinal ; pH dependence: Optimum pH is 9. ;
Function: Converts 9-cis-retinal to 9-cis-retinoic acid. Has lower activity towards 13-cis-retinal. Has much lower activity towards all-trans-retinal. Has highest activity with benzaldehyde and decanal (in vitro). Has a preference for NAD, but shows considerable activity with NADP (in vitro).
Similarity: Belongs to the aldehyde dehydrogenase family.
Subcellular Location: Cytoplasm .
Tissue Specificity: Highly expressed in adult kidney and liver. Detected at lower levels in fetal liver and kidney.
GO function: retinal dehydrogenase activity (IDA)
GO process: 9-cis-retinoic acid biosynthetic process (IEA); retinal metabolic process (IDA); retinoic acid metabolic process (IDA)
GO component: cytoplasm (IEA); extracellular vesicular exosome (IDA); intracellular (IDA)
Domains: Aldehyde dehydrogenase N-terminal domain; Aldehyde dehydrogenase domain; Aldehyde dehydrogenase, C-terminal; Aldehyde dehydrogenase, cysteine active site; Aldehyde dehydrogenase, glutamic acid active site; Aldehyde/histidinol dehydrogenase